Organism: Homo sapiens
Source: KEGG-PC, pathway

Members (11):
ALDH3A1, AOC3, DDC, GOT2, HPD, IL4I1, MIF, PAH, PRDX6, Q53YE7, TAT

Category: Phenylalanine metabolism